Compound: L-Tyrosine methyl ester
KEGG compound C03404

## Properties
  Formula: C10H13NO3
  Exact mass: 195.0895
  Mol weight: 195.21

## Reactions
  3'-Phosphoadenylyl sulfate + L-Tyrosine methyl ester <=> Adenosine 3',5'-bisphosphate + L-Tyrosine methyl ester 4-sulfate (R04213, EC 2.8.2.9)

## Cross-references
  CAS: 1080-06-4
  PubChem: 6233
  ChEBI: 17215
  J-GLOBAL: J5.190J
